A KEGG ortholog group

Functional classification:
  KEGG Orthology (KO) > Brite Hierarchies > Protein families: metabolism > Protein phosphatases and associated proteins
  KEGG Orthology (KO) > Brite Hierarchies > Protein families: genetic information processing > DNA repair and recombination proteins
  Protein phosphatases and associated proteins > Protein serine/threonine phosphatases > Phosphoprotein phosphatases (PPPs) > Protein phosphatase-6 > Regulatory subunits
  DNA repair and recombination proteins > Eukaryotic type > DSBR (double strand breaks repair) > Other DSBR factors > Protein phosphatase 6

This ortholog is serine/threonine-protein phosphatase 6 regulatory subunit 1.
KEGG ortholog K15499
Symbol: PPP6R1, SAPS1

Genes in model organisms:
  Homo sapiens (human): PPP6R1
  Mus musculus (house mouse): Ppp6r1
  Rattus norvegicus (rat): Ppp6r1

References:
  Douglas P et al. Protein phosphatase 6 interacts with the DNA-dependent protein kinase catalytic subunit and dephosphorylates gamma-H2AX. Mol Cell Biol 30:1368-81 (2010) doi:10.1128/MCB.00741-09
  Stefansson B and Brautigan DL. Protein phosphatase 6 subunit with conserved Sit4-associated protein domain targets IkappaBepsilon. J Biol Chem 281:22624-34 (2006) doi:10.1074/jbc.M601772200
